A KEGG ortholog group

[Functional classification]
  KEGG Orthology (KO) > Brite Hierarchies > Protein families: signaling and cellular processes > Transporters
  Transporters > Other transporters > Electrochemical potential-driven transporters

Name of this ortholog: sodium/pantothenate symporter
KEGG ortholog K14392
Symbol: panF

[Genes in model organisms]
  Escherichia coli K-12 MG1655: panF

[Cross-references]
  COG: COG4145
  GO: 0015233
  TC: 2.A.21.1

[References]
  Jackowski S and Alix JH. Cloning, sequence, and expression of the pantothenate permease (panF) gene of Escherichia coli. J Bacteriol 172:3842-8 (1990) PMID:2193919
